DHH1 (SGD:S000002319)
Organism: Saccharomyces cerevisiae S288C
Type: Gene Ontology causal activity model

Annotated activities:
- DHH1 has RNA helicase activity [sequence similarity: PMID 12930949]
- DHH1 has chromatin binding [direct assay: PMID 23706738]
- DHH1 has mRNA binding [direct assay, high throughput direct assay: PMID 23222640]
- DHH1 acts in positive regulation of translation (part of response to pheromone triggering conjugation with cellular fusion) [mutant phenotype: PMID 18182159]
- DHH1 acts in P-body assembly (part of cellular response to glucose starvation) [genetic interaction: PMID 18981231]
- DHH1 acts in negative regulation of translation [mutant phenotype: PMID 21844211]
- DHH1 acts in positive regulation of translation (part of cellular response to nitrogen starvation) [mutant phenotype: PMID 30973873]
- DHH1 acts in positive regulation of translation (part of filamentous growth) [mutant phenotype: PMID 17041186]
- DHH1 acts in cytoplasmic stress granule assembly [mutant phenotype: PMID 20368989]
- DHH1 acts in negative regulation of translational elongation [genetic interaction, mutant phenotype: PMID 22719226]
- DHH1 acts in deadenylation-dependent decapping of nuclear-transcribed mRNA [mutant phenotype: PMID 11780629]
- DHH1 acts in P-body assembly [mutant phenotype: PMID 18182159]
- DHH1 acts in regulation of cytoplasmic mRNA processing body assembly [direct assay, mutant phenotype: PMID 27692063]
- DHH1 acts in cytoplasmic stress granule assembly (part of cellular response to glucose starvation) [mutant phenotype: PMID 18981231]
- DHH1 has ribosome binding [direct assay: PMID 27641505]
- DHH1 has stalled ribosome sensor activity [direct assay: PMID 27641505]
Other statements:
- DHH1 (located in P-body) [direct assay: PMID 12730603]
- DHH1 (located in P-body) [direct assay: PMID 18611963]
- DHH1 (located in P-body) [direct assay: PMID 20368989]
- DHH1 (located in cytoplasm) [direct assay: PMID 12032091]
- DHH1 (located in cytoplasm) [high throughput direct assay: PMID 22842922]
- DHH1 (located in cytoplasmic side of membrane) [direct assay: PMID 27146487]
- DHH1 (located in cytoplasmic stress granule) [direct assay: PMID 20368989]
- DHH1 (located in cytoplasmic stress granule) [high throughput direct assay: PMID 26777405]